LMO7-AS1 (Homo sapiens): relations recorded in Comparative Toxicogenomics Database

LMO7-AS1 is affected by sodium arsenite [PMID 34032870].